Ortholog: cyclohexadienyl dehydratase
KEGG ortholog K01713
Symbol: pheC
EC: 4.2.1.51, 4.2.1.91

Reactions catalysed
- L-Arogenate <=> L-Phenylalanine + H2O + CO2 (R00691)
- Prephenate <=> Phenylpyruvate + H2O + CO2 (R01373)

Pathways
- Phenylalanine, tyrosine and tryptophan biosynthesis (map00400)
- Metabolic pathways (map01100)
- Biosynthesis of secondary metabolites (map01110)
- Biosynthesis of amino acids (map01230)

Modules
- Phenylalanine biosynthesis, chorismate => phenylpyruvate => phenylalanine (M00024)

Functional classification
- Enzymes > 4. Lyases > 4.2  Carbon-oxygen lyases > 4.2.1  Hydro-lyases > 4.2.1.51  prephenate dehydratase
- Enzymes > 4. Lyases > 4.2  Carbon-oxygen lyases > 4.2.1  Hydro-lyases > 4.2.1.91  arogenate dehydratase

Genes in model organisms
- Pseudomonas aeruginosa PAO1: pheC

Cross-references
- COG: COG0077
- GO: 0004664 0047769

References
- Zhao GS et al. Cyclohexadienyl dehydratase from Pseudomonas aeruginosa. Molecular cloning of the gene and characterization of the gene product. J Biol Chem 267:2487-93 (1992) PMID:1733946
